Reaction: CO2 (MNXM13) + a cis-alkene (MNXM742237) = a cis-3-alkyl-4-alkyloxetan-2-one (MNXM742212)
Mass and charge balanced.
Compounds:
- CO2 (MNXM13; chebi:16526), CO2, charge 0, SMILES O=C=O
- a cis-alkene (MNXM742237; chebi:139021), C2H2*2, charge 0, SMILES [*]/C=C\[*]
- a cis-3-alkyl-4-alkyloxetan-2-one (MNXM742212; chebi:138483), C3H2O2*2, charge 0, SMILES [*][C@@H]1OC(=O)[C@@H]1[*]

The same reaction in each source database:
- Rhea: a cis-3-alkyl-4-alkyloxetan-2-one = a cis-alkene + CO2
- ModelSEED: CPD-19854 = CO2 + Non-branched-alkenes

Names: cis-3-alkyl-4-alkyloxetan-2-one decarboxylase
EC numbers: 4.1.1.114 (cis-3-alkyl-4-alkyloxetan-2-one decarboxylase)
Source identifiers: Rhea 18345, ModelSEED rxn44209
MetaNetX MNXR165942
